Curated chemical-gene interactions, Comparative Toxicogenomics Database
Organism: Homo sapiens

Interactions in context:
- ADGRL3 gene modified form results in increased abundance of the compound (PMID 25445006)
- [the compound binds to TEMPO] inhibits the reaction [MPO protein results in increased chemical synthesis of Hypochlorous Acid] (PMID 34085520)
- [the compound binds to TEMPO] inhibits the reaction [MPO protein results in increased degradation of Hydrogen Peroxide] (PMID 34085520)
- [the compound binds to TEMPO] inhibits the reaction [MPO protein results in increased oxidation of Nitric Oxide] (PMID 34085520)
- Heparin inhibits the reaction [[the compound binds to TEMPO] inhibits the reaction [MPO protein results in increased chemical synthesis of Hypochlorous Acid]] (PMID 34085520)
- SCARA5 gene modified form results in increased abundance of the compound (PMID 25445006)

Effects on cell and tissue processes:
- [the compound binds to TEMPO] inhibits the reaction [MPO protein results in increased reactive nitrogen species metabolic process], in Cell-Free System (PMID 34085520)
- [the compound binds to TEMPO] inhibits the reaction [[MPO protein results in increased reactive nitrogen species metabolic process] which results in increased abundance of 3-nitrotyrosine], in Cell-Free System (PMID 34085520)

Compound: 1,6-diaminohexane (MeSH C007297)
